Silicon fertilizations mitigate fruit cracking and enhancing yield and quality in reticulated melon (Cucumis melo L. var. reticulatus)
Silicon fertilizations mitigate fruit cracking and enhancing yield and quality in reticulated melon (Cucumis melo L. var. reticulatus). Guoqiang Wang, et al. BMC Plant Biol. 2026;26(NA). PMC13011508, F1

L-ascorbic acid biosynthesis and decomposition pathways in plants (modified after Venkatesh and Park, 2014) [14]: (1) Smirnoff-wheeler pathway, (2) D-galacturonic acid pathway, (3) L-ascorbic acid decomposition pathways in plants
